# 1,4-Cyclohexanedione
KEGG compound C08063

[Properties]
Formula: C6H8O2
Exact mass: 112.0524
Mol weight: 112.13

[Reactions]
2-Amino-5-oxocyclohex-1-enecarbonyl-CoA + 2 H2O <=> 1,4-Cyclohexanedione + Ammonia + CO2 + CoA (R05546)

[Pathways]
Aminobenzoate degradation (map00627)
Microbial metabolism in diverse environments (map01120)

[Cross-references]
CAS: 637-88-7
PubChem: 10263
ChEBI: 28286
J-GLOBAL: J23.544J
